Pathway figure: What is beyond LncRNAs in breast cancer: A special focus on colon cancer-associated Transcript-1 (CCAT-1)
Paper: What is beyond LncRNAs in breast cancer: A special focus on colon cancer-associated Transcript-1 (CCAT-1). Noha A. Selem, et al. Noncoding RNA Res. 2021 Dec;6(4):174-186. PMC8666458, F6

Caption: Potential of CCAT1 as diagnostic, prognostic biomarker, and therapeutic target in Breast Cancer.CCAT1 is highly expressed in BC. CCAT1 acts as a potential prognostic, diagnostic biomarker, and therapeutic target for BC. CCAT1 can regulate miR-148b and modify the radiosensitivity of BC. Additionally, it was revealed that CCAT1 can promote proliferation, migration, and invasion through targeting miR-218/ZFX axis in TNBC and activating Wnt/β-catenin signaling pathway in BC cells.
